alpha-L-Rha-(1->2)-alpha-L-Rha-(1->2)-alpha-D-Gal-(1->3)-alpha-D-GlcNAc-PP-Und (cpd47397) in ModelSEED biochemistry

formula C81H133NO25P2, charge -2, mass 1582.881; SMILES CC(=O)N[C@H]1[C@@H](OP(=O)([O-])OP(=O)([O-])OC/C=C(/C)CC/C=C(/C)CC/C=C(/C)CC/C=C(/C)CC/C=C(/C)CC/C=C(/C)CC/C=C(/C)CC/C=C(/C)CC/C=C(\C)CC/C=C(\C)CCC=C(C)C)O[C@H](CO)[C@@H](O)[C@@H]1O[C@H]1O[C@H](CO)[C@H](O)[C@H](O)[C@H]1O[C@@H]1O[C@@H](C)[C@H](O)[C@@H](O)[C@H]1O[C@@H]1O[C@@H](C)[C@H](O)[C@@H](O)[C@H]1O; InChIKey BVXQKPZAUNJKLW-HACVYALLSA-L

Synonyms: alpha-L-rhamnopyranosyl-(1->2)-alpha-L-rhamnopyranosyl-(1->2)-alpha-D-galactopyranosyl-(1->3)-N-acetyl-alpha-D-glucosaminyl-diphospho-ditrans,octacis-undecaprenol

MetaCyc CPD-23789

Formed in:
- dTDP-rhamnose + alpha-L-Rha-(1->2)-alpha-D-Gal-(1->3)-alpha-D-GlcNAc-PP-Und <=> H+ + dTDP + alpha-L-Rha-(1->2)-alpha-L-Rha-(1->2)-alpha-D-Gal-(1->3)-alpha-D-GlcNAc-PP-Und (rxn59054)
Consumed in:
- UDP-N-acetyl-D-mannosamine + alpha-L-Rha-(1->2)-alpha-L-Rha-(1->2)-alpha-D-Gal-(1->3)-alpha-D-GlcNAc-PP-Und <=> UDP + H+ + beta-D-ManNAc-(1->2)-alpha-L-Rha-(1->2)-alpha-L-Rha-(1->2)-alpha-D-Gal-(1->3)-alpha-D-GlcNAc-PP-Und (rxn59087)